syringic acid
Gallus gallus, Comparative Toxicogenomics Database, MeSH C001945

Effects on cell and tissue processes:
- syringic acid results in decreased succinate dehydrogenase activity (PMID 31714652)
